Curated chemical-gene interactions, Comparative Toxicogenomics Database
Organism: Rattus

The compound results in increased expression of mRNA:
- GAD1, PDYN (PMID 14622157)

Interactions in context:
- the compound binds to and results in increased activity of DRD1 protein (PMID 14622157)

Compound: 2,3,4,5-Tetrahydro-7,8-dihydroxy-1-phenyl-1H-3-benzazepine (MeSH D015647)
